DTTP biosynthesis in Variola virus

Class: Pyrimidine metabolism

Member: Thymidylate kinase, gene OPG178, UniProt P0DSV6, EC 2.7.4.9
  dTMP + ATP = dTDP + ADP [RHEA:13517]
  Function: Poxvirus TMP kinase is able to phosphorylate dTMP, dUMP and also dGMP from any purine and pyrimidine nucleoside triphosphate. The large substrate specificity is explained by the presence of a canal connecting the edge of the dimer interface to the TMP base binding pocket, canal not found in the human homolog.
  Evidence for the pathway: by similarity
